TULP1 (tubby like protein 1)
Signalling relations curated in SPIKE. Organism: Homo sapiens.

- Interacts with: SLK [PMID 17474147]; FYN [PMID 17474147]; GRB2 [PMID 17474147]; NCK1 [PMID 17474147]